sulfur metabolism in Clostridium acetobutylicum ATCC 824
Subsystem of OptFlux repository model iCAC490, a genome-scale metabolic model of Clostridium acetobutylicum ATCC 824. It holds 1 reaction and 1 gene.

1. AMP,sulfite:acceptor oxidoreductase, EC 1.8.99.2
   FAD + AMP + 1.33 H+ + Sulfite ⇌ Adenylyl sulfate + FADH2  (cytoplasm)
   Genes: CAC0104